Relations of Homo sapiens KAT8 in Comparative Toxicogenomics Database, through Pathway Commons

KAT8 is affected by Arsenic [PMID 25304211]; Arsenic Trioxide [PMID 22521957]; FR900359 [PMID 37730182]; Lactic Acid [PMID 30851411]; Zinc deficiency [PMID 15226459]; benzo[a]pyrene [PMID 27901495]; caffeine [PMID 35688186]; copper(II) sulfate [PMID 19549813]; coumarin [PMID 35688186]; cylindrospermopsin [PMID 24921660]; isobutanol [PMID 29432896]; methyl methanesulfonate [PMID 23649840]; ozone [PMID 35430440]; quercetin [PMID 35688186]; sunitinib [PMID 31533062]; thimerosal [PMID 27188386]; valproic acid [PMID 17292431, 23179753, 25979313, 28001369]; zinc sulfate [PMID 15226459].